Organism: African swine fever virus (isolate Tick/South Africa/Pretoriuskop Pr4/1996) (ASFV)

Sub-pathway: geranyl diphosphate from dimethylallyl diphosphate and isopentenyl diphosphate
Step 1 of 1: Trans-prenyltransferase, gene Pret-086, UniProt P0C9E0, EC 2.5.1.-, 2.5.1.1, 2.5.1.29, 2.5.1.10
  isopentenyl diphosphate + dimethylallyl diphosphate = (2E)-geranyl diphosphate + diphosphate [RHEA:22408]
  isopentenyl diphosphate + (2E)-geranyl diphosphate = (2E,6E)-farnesyl diphosphate + diphosphate [RHEA:19361]
  isopentenyl diphosphate + (2E,6E)-farnesyl diphosphate = (2E,6E,10E)-geranylgeranyl diphosphate + diphosphate [RHEA:17653]
  isopentenyl diphosphate + (2E,6E,10E)-geranylgeranyl diphosphate = (2E,6E,10E,14E)-geranylfarnesyl diphosphate + diphosphate [RHEA:25694]
  Cofactors: Mg(2+)
  Location: Host endoplasmic reticulum. Host membrane; Single-pass membrane protein
  Function: Trans-prenyltransferase that catalyzes the sequential condensation of isopentenyl diphosphate (IPP) with different allylic diphosphates, such as dimethylallyl diphosphate (DMAPP), geranyl diphosphate (GPP), farnesyl diphosphate (FPP) and geranylgeranyl diphosphate (GGPP), farnesyl diphosphate being the best allylic substrate.

Pathway: geranyl diphosphate biosynthesis (isoprenoid biosynthesis) in African swine fever virus (isolate Tick/South Africa/Pretoriuskop Pr4/1996) (ASFV).
